MNXR203392: reaction in the MetaNetX namespace

Reaction: (S)-3-methyl-2-oxopentanoate + glycine = glyoxylate + L-isoleucine
Mass and charge balanced.

The same reaction in each source database:
- Rhea 81615: L-isoleucine + glyoxylate = (S)-3-methyl-2-oxopentanoate + glycine
